Cst3
Organism: Mus musculus
Protein name: Cystatin-C

Receptors in cell-cell communication lists:
- Lrp2 (Low-density lipoprotein receptor-related protein 2): listed by CellTalkDB, ConnectomeDB2025; inferred from the human pair; PMID 17462596
- NONE: listed by Yuzwa 2016
- TGFRB2: listed by Yuzwa 2016